SynGO synapse annotation of Itga5
GO-CAM causal activity model. Organism: Rattus norvegicus.
Rationale: Fig.1: "at DIV21, mature Purkinje cells were positive for both α3 and α5 integrin. α 3 puncta were present on both soma, dendritic shaft and on a subset of spines but with no particular pattern of distribution (Fig 1B). Similarly, staining for integrin α5 was scattered homogeneously over the entire cell, but was prominent on dendritic spines identified by proximity to puncta of bassoon staining (Fig 1A). Integrin β4 staining was also seen on a subset of spines scattered over the dendrites (Fig 1C). Our results suggest that in conditions of mixed cerebellar culture deprived of climbing fibres, integrins are homogeneously distributed over the dendritic tree of Purkinje cells. In order to verify that integrins are present in the postsynaptic regions, we performed a subcellular fractionation of cerebellar cultures according to the method of [27], and found β1 integrin enriched in the synaptoneurosome fraction." 3/7/2018 Pim - Localization to the postsynaptic membrane is derived from the TM domain present in integrin protein and the effect of exposure to peptides applied in the culture medium. - Based on the known transmembrane topology of the protein, the "integral component of ... membrane" term was chosen.. Experimental description: - "E18 embryos were removed by cesarean-section from a terminally CO2-anesthetized pregnant Sprague-Dawley rat. "

Annotated activities:
1. activity of Itga5 [cell-based assay, confocal microscopy, immunodetection assay: PMID 27518800]
   occurs in: postsynaptic membrane (part of glutamatergic synapse (part of cerebellum)) [PMID 27518800]

Gene products: Itga5